Protein: Ppp1r1b (protein phosphatase 1, regulatory (inhibitor) subunit 1B)
Species: Rattus norvegicus
Database: PhosphoSitePlus regulatory sites
Protein type: Motility/polarity/chemotaxis; Protein phosphatase, regulatory subunit
UniProt: Q6J4I0

Modified sites with a known effect (6):
- T34 phosphorylation: MIRRRRPtPALLFRV | domain DARPP-32 | function: enzymatic activity, inhibited; protein conformation; phosphorylation | process: neural plasticity; cell motility, induced; signaling pathway regulation; transcription, altered | protein binding: PPP1CA (induced) | PMID 15066157; 19651774; 21564097; 35835216; 8226946
- S45 phosphorylation: LFRVSEHsSPEEESS | domain DARPP-32 | function: protein conformation | note: PKA phosphorylation did not alter fluorescence parameters, and only minor effects were associated with casein kinase II | PMID 8226946
- T75 phosphorylation: RPNPCAYtPPSLKAV | domain DARPP-32 | process: transcription, altered | note: Cocaine sensitized rats showed increased phosphorylation at T75 and decreased at T34, as well as increased Cdk5 expression. | PMID 15066157
- S97 phosphorylation: LQTISNLsENQASEE | domain DARPP-32 | function: molecular association, regulation | protein binding: ADD2 (induced) | PMID 26639316
- S102 phosphorylation: NLSENQAsEEEDELG | domain DARPP-32 | function: protein conformation | note: PKA phosphorylation did not alter fluorescence parameters, and only minor effects were associated with casein kinase II | PMID 8226946
- S137 phosphorylation: EEDEEEDsQAEVLKG | domain DARPP-32 | function: phosphorylation | process: cell motility, induced; signaling pathway regulation | note: Dephosphorylation of S137 by PPP3CAis inhibited. ; induces locomotion through the DARPP-32/PP1 signaling pathway | PMID 21564097; 7708705
